MSH5 (SGD:S000002313)
Organism: Saccharomyces cerevisiae S288C
Type: Gene Ontology causal activity model

Annotated activities:
- MSH5 acts in reciprocal meiotic recombination [mutant phenotype: PMID 15066280]
Other statements:
- MSH5 (contributes to D-loop DNA binding) [direct assay: PMID 30467025]
- MSH5 (contributes to Y-form DNA binding) [direct assay: PMID 30467025]
- MSH5 (contributes to double-stranded DNA binding) [direct assay: PMID 30467025]
- MSH5 (contributes to four-way junction DNA binding) [direct assay: PMID 30467025]
- MSH5 (located in nuclear chromosome) [direct assay: PMID 8001134]
- MSH5 (located in nucleus) [high throughput direct assay: PMID 11914276]
- MSH5 (part of MutSgamma complex) [physical interaction: PMID 9374523]